Organism: Acidobacterium capsulatum (strain ATCC 51196 / DSM 11244 / BCRC 80197 / JCM 7670 / NBRC 15755 / NCIMB 13165 / 161)

Sub-pathway: CMP-3-deoxy-D-manno-octulosonate from 3-deoxy-D-manno-octulosonate and CTP
Step 1 of 1: 3-deoxy-manno-octulosonate cytidylyltransferase, gene kdsB (ACP_2812), UniProt C1F3B8, EC 2.7.7.38
  3-deoxy-alpha-D-manno-oct-2-ulosonate + CTP = CMP-3-deoxy-beta-D-manno-octulosonate + diphosphate [RHEA:23448]
  Location: Cytoplasm
  Function: Activates KDO (a required 8-carbon sugar) for incorporation into bacterial lipopolysaccharide in Gram-negative bacteria.
  Evidence for the pathway: by sequence model

Pathway: CMP-3-deoxy-D-manno-octulosonate biosynthesis (nucleotide-sugar biosynthesis) in Acidobacterium capsulatum (strain ATCC 51196 / DSM 11244 / BCRC 80197 / JCM 7670 / NBRC 15755 / NCIMB 13165 / 161).
